CASR-mediated signaling via G-alpha-i (inhibitory), inhibiting adenylate cyclase) promotes assembly of the NLRP3 inflammasome (Human).
GO-CAM causal activity model. Organism: Homo sapiens.
Gene products: ADCY6, CASR, GNAI1, NLRP3

Activities:
1. G protein-coupled receptor activity, enabled by CASR [direct assay: PMID 38632411]
   input: GNAI1 [PMID 38632411]
   occurs in: plasma membrane [PMID 25766501, PMID 26386835]
   part of: intracellular calcium ion homeostasis (part of positive regulation of NLRP3 inflammasome complex assembly (part of adenylate cyclase-inhibiting G protein-coupled receptor signaling pathway)) [PMID 38632411]
   small-molecule activator (+): calcium(2+) (located in extracellular region)
   directly positively regulates (+) step 2 (GNAI1 G protein activity) [direct assay: PMID 37963465]
2. G protein activity, enabled by GNAI1 [direct assay: PMID 33762731]
   occurs in: cytoplasmic side of plasma membrane [PMID 17635935]
   part of: adenylate cyclase-inhibiting G protein-coupled receptor signaling pathway (part of positive regulation of NLRP3 inflammasome complex assembly) [PMID 34239069]
   directly negatively regulates (-) step 3 (ADCY6 adenylate cyclase activity) [sequence similarity: GO_REF:0000024]
3. adenylate cyclase activity, enabled by ADCY6 [direct assay: PMID 17916776, PMID 23842570]
   output: 3',5'-cyclic AMP [PMID 17916776, PMID 23842570]
   part of: adenylate cyclase-inhibiting G protein-coupled receptor signaling pathway (part of positive regulation of NLRP3 inflammasome complex assembly) [GO_REF:0000024]
4. molecular sensor activity, enabled by NLRP3 [direct assay: PMID 16407889, PMID 18604214]
   occurs in: cytosol [PMID 11786556]
   part of: NLRP3 inflammasome complex assembly [PMID 35114687, PMID 35254907]
   small-molecule inhibitor (-): 3',5'-cyclic AMP
Other statements:
- extracellular region